RUFY3: pathway-derived functional interactions
Reactome functional interaction network. Organism: Homo sapiens.

RUFY3 is acted on by [expression control] NANOG.